Regulon: T-box(Gly) regulon
Species: Clostridium novyi NT
Database: RegPrecise 3
Biological process: Amino acid metabolism
Effector: Gly-tRNA
Regulator family: RF00230
Regulog: T-box(Gly) - Clostridiaceae
Regulator type: RNA regulatory element
Size: 1 genes in 1 operons
Method: comparative genomics reconstruction; positions are relative to the first gene's start codon

Regulated operons:
- glyS. Element: AAAACACAATGACAA... at -223 (score 92.2). Genes: glyS (NT01CX_1048): Glycyl-tRNA synthetase (EC 6.1.1.14).
